Reaction: ferroheme b(2-) (CHEBI:60344) + 3 FMNH2(2-) (CHEBI:57618) + 3 dioxygen (CHEBI:15379) => iron(2+) (CHEBI:29033) + 3 water (CHEBI:15377) + hydron (CHEBI:15378) + 3 FMN(3-) (CHEBI:58210) + carbon monoxide (CHEBI:17245) + biliverdin(2-) (CHEBI:57991)

Mechanism proposal 1 (rating 3 of 3): The reaction proceeds via a series of reaction intermediates involving the heme iron in different oxidation states. In the first stage of the reaction, dioxygen binds to the iron (III) ion in heme, and accepts an electron from the surrounding environment causing heterolytic fission of the pi bond. Concomitant protonation of the dioxygen by a water molecule, activated by Asp 136, results in the formation of an Fe-OOH species. The OH group then acts as a nucleophile, attacking the alpha position of the porphyrin ring. Steric strain from Gly 135 and Gly 140 causes the destabilisation of all the other possible positions, thus stabilising the alpha meso hydroxylated intermediate. Binding of oxygen to this species liberates CO and forms Fe2+, which is then released when another molecule of dioxygen binds to the heme and cleaves the central cycle to form the biliverdin product. Thus the heme substrate acts as a cofactor in the reaction, by activating the dioxygen.
Step 1. 
References: (PMID:15528205); (PMID:11439033); (PMID:12070167); (PMID:12235152); (PMID:19154182); (PMID:12842469)

Catalytic residues:
- Gly140 (Gly140 in PDB 1wnw chain B, CATH 1.20.910.10), main-N: steric role
- His25 (His25 in PDB 1wnw chain B, CATH 1.20.910.10): metal ligand
- Tyr53 (Tyr53 in PDB 1wnw chain B, CATH 1.20.910.10): activator, electrostatic stabiliser
- Arg132 (Arg132 in PDB 1wnw chain B, CATH 1.20.910.10): activator
- Gly135 (Gly135 in PDB 1wnw chain B, CATH 1.20.910.10), main-C: steric role
- Val131 (Val131 in PDB 1wnw chain B, CATH 1.20.910.10), main-C: activator
- Asp136 (Asn136 in PDB 1wnw chain B, CATH 1.20.910.10): modifies pKa

The enzyme is heme oxygenase (biliverdin-producing) (EC 1.14.14.18), M-CSA entry 795. Reference protein: hmuO (P71119) of Corynebacterium diphtheriae (strain ATCC 700971 / NCTC 13129 / Biotype gravis).
Heme oxygenase (HO) catalyses the breakdown of heme to release biliverdin, CO, and free iron, and is found in mammals, plants and photosynthetic bacteria. The roles of the heme catabolism process are different in mammals and plants: whilst mammals use HO to degrade excess heme from red blood cells, plants and cyanobacteria use HO activity in order to generate the biliverdin needed for the production of light harvesting complexes. As a result, their is little sequence or structural homology between the mammalian and other forms, indicating that they may have evolved independently. However, the reaction seems to proceed via the same mechanism in both, with key active site residues being the same between the two groups. The bacterial form is described here, but the catalytic residues are the same in both the mammalian and plant forms of the enzyme.
